Reaction: L-arginyl group + a tRNAArg = an L-arginyl-[tRNAArg] + a protein
Not balanced or not checked.
Compounds:
- L-arginyl group (MNXM105987; chebi:32684), C6H13N4O*, charge 0, SMILES [*]C(=O)[C@@H](N)CCCNC(=N)N
- a tRNAArg (MNXM90751; metacycM:ARG-tRNAs), C28H34N11O21P3*, charge -3, SMILES [*]OP(=O)([O-])OC[C@H]1O[C@@H](N2C=CC(N)=NC2=O)[C@H](O)[C@@H]1OP(=O)([O-])OC[C@H]1O[C@@H](N2C=CC(N)=NC2=O)[C@H](O)[C@@H]1OP(=O)([O-])OC[C@H]1O[C@@H](N2C=NC3=C(N)N=CN=C32)[C@H](O)[C@@H]1O
- an L-arginyl-[tRNAArg] (MNXM162827; metacycM:Charged-ARG-tRNAs), C34H48N15O22P3*, charge -1, SMILES [*]OP(=O)([O-])OC[C@H]1O[C@@H](N2C=CC(N)=NC2=O)[C@H](O)[C@@H]1OP(=O)([O-])OC[C@H]1O[C@@H](N2C=CC(N)=NC2=O)[C@H](O)[C@@H]1OP(=O)([O-])OC[C@H]1O[C@@H](N2C=NC3=C(N)N=CN=C32)[C@H](OC(=O)[C@@H]([NH3+])CCCNC(N)=[NH2+])[C@@H]1O
- a protein (MNXM733323; metacycM:General-Protein-Substrates), C4H4N2O3*4, charge 0, SMILES [*]N[C@@H]([*])C(=O)N[C@@H]([*])C(=O)O[*]

The same reaction in each source database:
- MetaCyc: an L-arginyl-[tRNAArg] + a protein => a tRNAArg + an N-terminal arginyl-[protein]

Names: arginyltransferase
EC numbers: 2.3.2.8 (arginyltransferase)
Source identifiers: MetaCyc ARGINYLTRANSFERASE-RXN
MetaNetX MNXR115707
